5alpha-androstane-3beta,17beta-diol + NAD(+) = 17beta-hydroxy-5alpha-androstan-3-one + NADH + H(+)
Rhea reaction RHEA:42184

Left side:
- 5alpha-androstane-3beta,17beta-diol [5α-androstane-3β,17β-diol]: CHEBI:18329; formula C19H32O2, charge 0; SMILES C[C@]12CC[C@H](O)C[C@@H]1CC[C@@H]1[C@@H]2CC[C@]2(C)[C@@H](O)CC[C@@H]12
- NAD(+) [NAD(1−)]: CHEBI:57540; formula C21H26N7O14P2, charge -1; SMILES NC(=O)c1ccc[n+]([C@@H]2O[C@H](COP(=O)([O-])OP(=O)([O-])OC[C@H]3O[C@@H](n4cnc5c(N)ncnc54)[C@H](O)[C@@H]3O)[C@@H](O)[C@H]2O)c1
Right side:
- 17beta-hydroxy-5alpha-androstan-3-one [17β-hydroxy-5α-androstan-3-one]: CHEBI:16330; formula C19H30O2, charge 0; SMILES C[C@]12CCC(=O)C[C@@H]1CC[C@@H]1[C@@H]2CC[C@]2(C)[C@@H](O)CC[C@@H]12
- NADH [NADH(2−)]: CHEBI:57945; formula C21H27N7O14P2, charge -2; SMILES NC(=O)C1=CN([C@@H]2O[C@H](COP(=O)([O-])OP(=O)([O-])OC[C@H]3O[C@@H](n4cnc5c(N)ncnc54)[C@H](O)[C@@H]3O)[C@@H](O)[C@H]2O)C=CC1
- H(+) [hydron]: CHEBI:15378; formula H, charge 1; SMILES [H+]
Reaction SMILES (left to right): [H][C@@]12CC[C@]3([H])[C@]([H])(CC[C@]4(C)[C@@H](O)CC[C@@]34[H])[C@@]1(C)CC[C@H](O)C2.NC(=O)C1=CC=C[N+]([C@@H]2O[C@H](COP(=O)([O-])OP(=O)([O-])OC[C@H]3O[C@@H](N4C=NC5=C4N=CN=C5N)[C@H](O)[C@@H]3O)[C@@H](O)[C@H]2O)=C1>>[H][C@@]12CC[C@]3([H])[C@]([H])(CC[C@]4(C)[C@@H](O)CC[C@@]34[H])[C@@]1(C)CCC(=O)C2.NC(=O)C1=CN([C@@H]2O[C@H](COP(=O)([O-])OP(=O)([O-])OC[C@H]3O[C@@H](N4C=NC5=C4N=CN=C5N)[C@H](O)[C@@H]3O)[C@@H](O)[C@H]2O)C=CC1.[H+]
Status: approved, chemically balanced.
Gene Ontology function: GO:0004022 alcohol dehydrogenase (NAD+) activity
Specific form of: a 3beta-hydroxysteroid + NAD(+) = a 3-oxosteroid + NADH + H(+) (RHEA:81603)

Enzymes curated in Swiss-Prot (9 proteins, 6 organisms):
- Homo sapiens (Human): HSD17B6, 17-beta-hydroxysteroid dehydrogenase type 6 (O14756; physiological direction right-to-left; experimental; PMID:11360992); HSD3B1, 3 beta-hydroxysteroid dehydrogenase/Delta 5-->4-isomerase type 1 (P14060; experimental; PMID:1401999)
- Bos taurus (Bovine): HSD17B6, 17-beta-hydroxysteroid dehydrogenase type 6 (Q3T001; physiological direction right-to-left; by similarity)
- Macaca mulatta (Rhesus macaque): HSD3B1, 3 beta-hydroxysteroid dehydrogenase/Delta 5-->4-isomerase type 1 (P27365; by similarity)
- Mesocricetus auratus (Golden hamster): HSD3B1, 3 beta-hydroxysteroid dehydrogenase/Delta 5-->4-isomerase type 1 (Q60555; by similarity)
- Mus musculus (Mouse): Hsd3b1, 3 beta-hydroxysteroid dehydrogenase/Delta 5-->4-isomerase type 1 (P24815; by similarity); Hsd17b6, 17-beta-hydroxysteroid dehydrogenase type 6 (Q9R092; physiological direction right-to-left; by similarity)
- Rattus norvegicus (Rat): Hsd17b6, 17-beta-hydroxysteroid dehydrogenase type 6 (O54753; physiological direction right-to-left; by similarity); Hsd3b1, 3 beta-hydroxysteroid dehydrogenase/Delta 5-->4-isomerase type 1 (P22071; by similarity)

Literature: PMID:11360992, PMID:14672942, PMID:1401999
